MNXR102311: R05552

Reaction: 4-amino-4-deoxychorismate + H2O = chorismate + NH4(+)
Mass and charge balanced.
Compounds:
- 4-amino-4-deoxychorismate (MNXM1458; chebi:58406), C10H10NO5, charge -1, SMILES C=C(O[C@@H]1C=C(C(=O)[O-])C=C[C@H]1[NH3+])C(=O)[O-]
- H2O (WATER; mnx:WATER), H2O, charge 0, SMILES [H]O[H]
- chorismate (MNXM337; chebi:29748), C10H8O6, charge -2, SMILES C=C(O[C@@H]1C=C(C(=O)[O-])C=C[C@H]1O)C(=O)[O-]
- NH4(+) (MNXM729302; chebi:28938), H4N, charge 1, SMILES [H][N+]([H])([H])[H]
EC numbers: 2.6.1.85 (aminodeoxychorismate synthase)

The same reaction in each source database:
- BiGG PABB: 4-amino-4-deoxychorismate + H2O H2O = Chorismate + Ammonium
- KEGG R05552: Chorismate + Ammonia <=> 4-Amino-4-deoxychorismate + H2O
- MetaCyc RXN-22713: chorismate + ammonia + H+ => 4-amino-4-deoxychorismate + H2O
- Rhea 55684: chorismate + NH4(+) = 4-amino-4-deoxychorismate + H2O
- SABIO-RK 5157: NH3 + Chorismate = H2O + 4-Amino-4-deoxychorismate
- ModelSEED rxn03840 (R05552): NH3 + Chorismate = H2O + ADC
